Protein: TRIM28 (tripartite motif containing 28)
Organism: Homo sapiens
Source: PhosphoSitePlus regulatory sites
Protein type: EC 6.3.2.-; KINASE; Kinase, protein; Ligase; Nuclear receptor co-regulator; Protein kinase, atypical; SUMO LIGASE; SUMO ligase; Transcription, coactivator/corepressor; UBIQUITIN LIGASE; Ubiquitin conjugating system; Ubiquitin ligase
UniProt: Q13263

Modified sites with a known effect (14):
- K304 acetylation: MAILQIMkELNKRGR | function: molecular association, regulation | process: cell differentiation, induced; transcription, induced | protein binding: TIF1B (disrupted) | note: disrupts interaction of TRIM28-K304Q and KRAB domain containing proteins | PMID 37372979
- Y449 phosphorylation: PMEVQEGyGFGSGDD | function: molecular association, regulation; phosphorylation | process: DNA repair, induced | protein binding: HP1 alpha (induced) | other binding: DNA (effect not reported) | note: stimulates phosphorylation of TIF1B S473 and TIF1B S824 in DNA damage response; involved in DNA damage response; inhibits association of HP1alpha with chromatin | PMID 23645696
- Y458 phosphorylation: FGSGDDPySSAEPHV | function: molecular association, regulation; phosphorylation | process: DNA repair, induced | protein binding: HP1 alpha (induced) | other binding: DNA (effect not reported) | note: stimulates phosphorylation of TIF1B S473 and TIF1B S824 in DNA damage response; involved in DNA damage response; inhibits association of HP1alpha with chromatin | PMID 23645696
- S473 phosphorylation: SGVKRSRsGEGEVSG | function: activity, induced; molecular association, regulation; intracellular localization | process: cell cycle regulation; carcinogenesis, induced; carcinogenesis, inhibited; transcription, induced; signaling pathway regulation; DNA repair, induced; chromatin organization, altered; cell growth, induced | protein binding: NFkB-p65 (disrupted); SUV39H1 (induced); HP1 alpha (disrupted); MCM3 (induced); PCNA (induced); CTIF (induced); MCM6 (induced); TRIM24 (disrupted) | other binding: DNA (disrupted) | PMID 22205726; 22491012; 22715096; 23645696; 23740979; 24711418; 26158765; 28864417; 29955894; 30323812; 33783327; 34419074; 34518220; 34689152; 35533307
- Y517 phosphorylation: PGSTTEDyNLIVIER | function: molecular association, regulation; phosphorylation | process: DNA repair, induced | protein binding: HP1 alpha (induced) | other binding: DNA (effect not reported) | note: stimulates phosphorylation of TIF1B S473 and TIF1B S824 in DNA damage response; involved in DNA damage response; inhibits association of HP1alpha with chromatin | PMID 23645696
- K554 sumoylation: LAGMAIVkEEETEAA | function: molecular association, regulation; acetylation; methylation | process: cell growth, induced; transcription, inhibited | protein binding: CHD-3 (induced) | note: loss of TF1B sumoylation induces dsRNA-activated IFN-mediated defenses that rely on RIG-I, MAVS, TBK1, and JAK1 transcription, SUMOylated TIF1B  Is required to support efficient virus replication | PMID 17079232; 17942393; 21642969; 31391303
- K575 sumoylation: ATEGPETkPVLMALA | process: transcription, inhibited | note: loss of TF1B sumoylation induces dsRNA-activated IFN-mediated defenses that rely on RIG-I, MAVS, TBK1, and JAK1 transcription, SUMOylated TIF1B  Is required to support efficient virus replication | PMID 31391303
- K676 sumoylation: CHVLPDLkEEDGSLS | process: transcription, inhibited | note: loss of TF1B sumoylation induces dsRNA-activated IFN-mediated defenses that rely on RIG-I, MAVS, TBK1, and JAK1 transcription, SUMOylated TIF1B  Is required to support efficient virus replication | PMID 31391303
- K750 sumoylation: IRARLQEkLSPPYSS | process: transcription, inhibited | note: loss of TF1B sumoylation induces dsRNA-activated IFN-mediated defenses that rely on RIG-I, MAVS, TBK1, and JAK1 transcription, SUMOylated TIF1B  Is required to support efficient virus replication | PMID 31391303
- K774 ubiquitylation: RMFKQFNkLTEDKAD | function: protein degradation | PMID 26676607
- K779 sumoylation: FNKLTEDkADVQSII | function: molecular association, regulation; acetylation; methylation | process: cell growth, induced; transcription, inhibited | protein binding: CHD-3 (induced) | note: loss of TF1B sumoylation induces dsRNA-activated IFN-mediated defenses that rely on RIG-I, MAVS, TBK1, and JAK1 transcription, SUMOylated TIF1B  Is required to support efficient virus replication | PMID 17079232; 17942393; 21642969; 31391303
- K804 sumoylation: NEAFGDTkFSAVLVE | function: molecular association, regulation; acetylation; methylation | process: cell growth, induced; transcription, inhibited | protein binding: CHD-3 (induced) | note: loss of TF1B sumoylation induces dsRNA-activated IFN-mediated defenses that rely on RIG-I, MAVS, TBK1, and JAK1 transcription, SUMOylated TIF1B  Is required to support efficient virus replication | PMID 17079232; 17942393; 21642969; 31391303
- S823 phosphorylation: SLPGAGLsSQELSGG | function: phosphorylation | note: induces phosphorylation of S824 | PMID 37438603
- S824 phosphorylation: LPGAGLSsQELSGGP | function: activity, induced; sumoylation; molecular association, regulation; intracellular localization; phosphorylation | process: cell cycle regulation; carcinogenesis, induced; carcinogenesis, inhibited; cell growth, inhibited; apoptosis, induced; transcription, induced; signaling pathway regulation; DNA repair, induced; translation, altered; chromatin organization, altered; apoptosis, inhibited; transcription, inhibited | protein binding: POLH (induced); CHD-1 (disrupted); TRIM24 (disrupted) | other binding: DNA (induced) | note: ATM signaling | PMID 16862143; 17942393; 20424263; 21642969; 21765463; 22205726; 22491012; 23645696; 25355892; 26212333; 28607002; 32060145; 32061892; 32133046; 32156811; 32796077; 34194047; 34518220; 34676045; 35339488; 37438603; 38354228
